# Uhmk1 (U2AF homology motif kinase 1)

Organism: Bos taurus
Source: PhosphoSitePlus kinase-substrate dataset
Notation: residue and position, then seven residues on each side, with modifiable residues in lower case

Substrates (2):
- MBP (myelin basic protein): S164 GRDsRSGsPMARR__ in Myelin_MBP (in vitro, rat kinase)
- SYN1 (synapsin I): S438 GSHSQTPsPGALPLG (in vitro, rat kinase)
